Cyanamide degradation pathway (EAWAG Biocatalysis/Biodegradation Database)

Cyanamide Pathway Map
Cyanamide in aqueous solution is used as a fertilizer in agriculture. It provides ammonia to the soil by its metabolic conversion. It also has the additional advantage of acting as an effective herbicide. Chemically, cyanamide belongs to the class of nitriles. Enzymes that hydrate the nitrile group to the corresponding amide, nitrile hydratases, are frequently found in bacteria. Enzymatic activity in extracts of a soil fungus, Myrothecium verrucaria, hydrates the nitrile group of cyanamide with formation of urea (Maier-Greiner et al., 1991).
Organisms known to start this pathway: Myrothecium verrucaria.

Reactions in order from the starting compound:
1. cyanamide hydratase (EC 4.2.1.69): Cyanamide + H2O => Urea; rule bt0028: Cyanamide to Urea derivative; reference: Maier-Greiner UH, Obermaier-Skrobranek BM, Estermaier LM, Kammerloher W, Freund C, Wulfing C, Burkert UI, Matern DH, Breuer M, Eulitz M, et al.. Proc Natl Acad Sci U S A (1991) 88(10): 4260-4.
2. urease (EC 3.5.1.5): Urea + H2O => Carbon Dioxide + 2NH3; reference: Park IS, Hausinger RP. Protein Sci (1993) 2(6): 1034-41.

Text map:
        Cyanamide
 Myrothecium verrucaria
            |
            |
            | cyanamide hydratase
            |
            |
            v
          Urea
            |
            |
            | urease
            |
            |
            v
      Carbon dioxide
            |
            |
            |
            |
            |
            |
          to the
    C1 Metabolic Cycle